The Uncharacterized Bacterial Protein-5 (UBP5) Family (TC 9.B.253)

Transporter Classification Database family. Class 9: Incompletely Characterized Transport Systems; subclass 9.B: Putative transport proteins.

The Uncharacterized Bacterial Protein-5 (UBP5) Family

The proteins of the UBP5 family usually have about 180 - 220 aas and 6 TMSs, but some are larger and have more TMSs. They are found in a range of culturalbe and unculturable bacteria, the latter for example of the CPR domain.